SERAC1 (Homo sapiens): relations recorded in Comparative Toxicogenomics Database
Gene-to-gene relations here were derived automatically, often by joining two papers through a shared chemical. They need not mean that one gene acts on the other.

SERAC1 has its expression controlled by NOG [PMID 27188386].
SERAC1 is affected by (-)-epigallocatechin 3-gallate [PMID 22079256]; Arsenic [PMID 25304211]; CGP 52608 [PMID 28238834]; Lactic Acid [PMID 30851411]; N(alpha)-methyl-L-tryptophan [PMID 31054353]; acrolein [PMID 32699268]; all-trans-retinoic acid [PMID 33167477]; alpha-pinene [PMID 32699268]; amosite asbestos [PMID 29626692]; aristolochic acid A [PMID 33212167]; benzo[a]pyrene [PMID 22316170]; cyclosporin A [PMID 25562108, 27989131]; dorsomorphin [PMID 27188386]; ethyl methanesulfonate [PMID 23649840]; folic acid [PMID 21867686]; hydrogen peroxide [PMID 18951874]; methyl methanesulfonate [PMID 23649840]; ozone [PMID 32699268]; paracetamol [PMID 29067470, 33387578]; perfluorohexanesulfonic acid [PMID 25812627]; perfluorononanoic acid [PMID 25812627]; perfluorooctane-1-sulfonic acid [PMID 25812627, 37528559]; perfluorooctanoic acid [PMID 25812627]; phenylmercury acetate [PMID 26272509, 27188386]; potassium chromate [PMID 22079256].
SERAC1 is affected by quercetin [PMID 21632981]; sodium arsenite [PMID 28589171, 34032870]; sunitinib [PMID 31533062]; trichostatin A [PMID 24935251, 26272509, 28542535]; valproic acid [PMID 25979313]; volatile organic compound [PMID 32699268].
SERAC1 is in a complex with RORA.